MNXR171154: reaction in the MetaNetX namespace

Reaction: decanamide + glyoxylate = N-decanoyl-(2S)-hydroxyglycine
Mass and charge balanced.
Compounds:
- decanamide (MNXM48858; chebi:38833), C10H21NO, charge 0, SMILES CCCCCCCCCC(N)=O
- glyoxylate (MNXM69; chebi:36655), C2HO3, charge -1, SMILES O=CC(=O)[O-]
- N-decanoyl-(2S)-hydroxyglycine (MNXM746799; chebi:142692), C12H22NO4, charge -1, SMILES CCCCCCCCCC(=O)N[C@@H](O)C(=O)[O-]

The same reaction in each source database:
- Rhea 58620: N-decanoyl-(2S)-hydroxyglycine = decanamide + glyoxylate
